Enzyme: NIM1K (NIM1 serine/threonine protein kinase)
Organism: Homo sapiens
Source: iPTMnet

Substrates (phosphorylation sites) (1):
- NIM1K (NIM1 serine/threonine protein kinase): T229 (UniProt); PMID 15733851
